PBXIP1
Organism: Homo sapiens
Identifier: Q96AQ6
Protein name: Pre-B-cell leukemia transcription factor-interacting protein 1

Regulation collected from pathway and interaction resources:
1. IKBKE (Inhibitor of nuclear factor kappa-B kinase subunit epsilon) inhibits PBXIP1 [PhosphoSite, SIGNOR; PMID 24488098]
2. MDM2 (E3 ubiquitin-protein ligase Mdm2) inhibits PBXIP1 [SIGNOR; PMID 24488098]
3. TBK1 (Serine/threonine-protein kinase TBK1) inhibits PBXIP1 [Lit-BM-17, PhosphoSite, SIGNOR; PMID 24488098]
4. CTCF (Transcriptional repressor CTCF) induces transcription of PBXIP1 [PAZAR, TRRUST, DoRothEA confidence A; PMID 22187427]
5. E2F4 (Transcription factor E2F4) regulates transcription of PBXIP1 [HTRIdb; PMID 17531812]
6. GATA1 (Erythroid transcription factor) induces transcription of PBXIP1 [TRRUST, DoRothEA confidence D; PMID 22187427]
7. hsa-miR-148a targets the mRNA of PBXIP1 [miRTarBase; PMID 23321675]
8. Phosphorylation at Ser147 by TBK1 [PhosphoSite, SIGNOR; PMID 24488098]; IKBKE [PhosphoSite, SIGNOR; PMID 24488098]
9. Binding partners, no direction known: CCDC85B [HPRD, SPIKE; PMID 16189514]; CCNC [HINT, IntAct; PMID 33961781, 25416956]; DPPA2 [HPRD, SPIKE; PMID 16189514, 16713569]; GMCL1 [HINT, HuRI, IntAct; PMID 33961781, 32296183]; TSNAX [HPRD, SPIKE; PMID 16189514, 16713569]; UBQLN4 [HPRD, SPIKE; PMID 16713569]

Intercellular roles and location: intracellular, transmembrane